Protein: mhkA
Organism: Dictyostelium discoideum
Source: Gene Ontology annotations (dictyBase)
Regulator gene: DDB_G0291231, Alpha kinase family protein

Targets (1):
- mhkA (P42527), Alpha kinase family protein: target of myosin heavy chain kinase activity, direct assay, PMID 2176841
